Left side:
- 3,4-dihydroxybenzoate: CHEBI:36241; formula C7H5O4, charge -1; SMILES O=C([O-])c1ccc(O)c(O)c1
- NADPH [NADPH(4−)]: CHEBI:57783; formula C21H26N7O17P3, charge -4; SMILES NC(=O)C1=CN([C@@H]2O[C@H](COP(=O)([O-])OP(=O)([O-])OC[C@H]3O[C@@H](n4cnc5c(N)ncnc54)[C@H](OP(=O)([O-])[O-])[C@@H]3O)[C@@H](O)[C@H]2O)C=CC1
- O2 [dioxygen]: CHEBI:15379; formula O2, charge 0; SMILES O=O
- 2 x H(+) [hydron]: CHEBI:15378; formula H, charge 1; SMILES [H+]
Right side:
- benzene-1,2,4-triol: CHEBI:16971; formula C6H6O3, charge 0; SMILES Oc1ccc(O)c(O)c1
- CO2 [carbon dioxide]: CHEBI:16526; formula CO2, charge 0; SMILES O=C=O
- NADP(+) [NADP(3−)]: CHEBI:58349; formula C21H25N7O17P3, charge -3; SMILES NC(=O)c1ccc[n+]([C@@H]2O[C@H](COP(=O)([O-])OP(=O)([O-])OC[C@H]3O[C@@H](n4cnc5c(N)ncnc54)[C@H](OP(=O)([O-])[O-])[C@@H]3O)[C@@H](O)[C@H]2O)c1
- H2O [water]: CHEBI:15377; formula H2O, charge 0; SMILES O
Reaction SMILES (left to right): O=C([O-])C1=CC(O)=C(O)C=C1.NC(=O)C1=CN([C@@H]2O[C@H](COP(=O)([O-])OP(=O)([O-])OC[C@H]3O[C@@H](N4C=NC5=C4N=CN=C5N)[C@H](OP(=O)([O-])[O-])[C@@H]3O)[C@@H](O)[C@H]2O)C=CC1.O=O.[H+].[H+]>>OC1=CC(O)=C(O)C=C1.O=C=O.NC(=O)C1=CC=C[N+]([C@@H]2O[C@H](COP(=O)([O-])OP(=O)([O-])OC[C@H]3O[C@@H](N4C=NC5=C4N=CN=C5N)[C@H](OP(=O)([O-])[O-])[C@@H]3O)[C@@H](O)[C@H]2O)=C1.[H]O[H]
Status: approved, chemically balanced.

These participants make up RHEA:30039: 3,4-dihydroxybenzoate + NADPH + O2 + 2 H(+) = benzene-1,2,4-triol + CO2 + NADP(+) + H2O
Cross-references: KEGG R01630
